MNXR147825: UDP-N-acetyl-D-glucosamine:beta-D-galactosyl-1,4-N-acetyl-D-glucosaminide beta-1,6-N-acetyl-D-glucosaminyltransferase

Reaction: UDP (MNXM1102128) + an N-acetyl-beta-D-glucosaminyl-(1->6)-beta-D-galactosyl-(1->4)-N-acetyl-beta-D-glucosaminyl derivative (MNXM737620) = UDP-N-acetyl-alpha-D-glucosamine (MNXM1104529) + beta-D-Galactosyl-(1->4)-N-acetyl-beta-D-glucosaminyl-R (MNXM730687)
Not balanced or not checked.
Compounds:
- UDP (MNXM1102128; chebi:58223), C9H11N2O12P2, charge -3, SMILES O=C1C=CN([C@@H]2O[C@H](COP(=O)([O-])OP(=O)([O-])[O-])[C@@H](O)[C@H]2O)C(=O)N1
- an N-acetyl-beta-D-glucosaminyl-(1->6)-beta-D-galactosyl-(1->4)-N-acetyl-beta-D-glucosaminyl derivative (MNXM737620; chebi:138025), C22H37N2O16*, charge 0, SMILES [*]O[C@@H]1O[C@H](CO)[C@@H](O[C@@H]2O[C@H](CO[C@@H]3O[C@H](CO)[C@@H](O)[C@H](O)[C@H]3NC(C)=O)[C@H](O)[C@H](O)[C@H]2O)[C@H](O)[C@H]1NC(C)=O
- UDP-N-acetyl-alpha-D-glucosamine (MNXM1104529; chebi:57705), C17H25N3O17P2, charge -2, SMILES CC(=O)N[C@H]1[C@@H](OP(=O)([O-])OP(=O)([O-])OC[C@H]2O[C@@H](N3C=CC(=O)NC3=O)[C@H](O)[C@@H]2O)O[C@H](CO)[C@@H](O)[C@@H]1O
- beta-D-Galactosyl-(1->4)-N-acetyl-beta-D-glucosaminyl-R (MNXM730687; keggC:C00694), C14H24NO11*, charge 0, SMILES [*]O[C@@H]1O[C@H](CO)[C@@H](O[C@@H]2O[C@H](CO)[C@H](O)[C@H](O)[C@H]2O)[C@H](O)[C@H]1NC(C)=O
EC numbers: 2.4.1.150 (N-acetyllactosaminide beta-1,6-N-acetylglucosaminyltransferase)

The same reaction in each source database:
- KEGG R02790 (UDP-N-acetyl-D-glucosamine:beta-D-galactosyl-1,4-N-acetyl-D-glucosaminide beta-1,6-N-acetyl-D-glucosaminyltransferase): UDP-N-acetyl-alpha-D-glucosamine + beta-D-Galactosyl-(1->4)-N-acetyl-beta-D-glucosaminyl-R <=> UDP + N-Acetyl-beta-D-glucosaminyl-1,6-beta-D-galactosyl-1,4-N-acetyl-D-glucosaminyl-R
